Pathway figure: Schematic diagram of the mevalonate pathway and the chemical structures of bisphosphonate drugs
Paper: Computational Insights into Binding of Bisphosphates to Farnesyl Pyrophosphate Synthase. K Ohno, et al. Curr Med Chem. 2011 Jan;18(2):220-233. PMC3343387, F1

Caption: Schematic diagram of the mevalonate pathway and the chemical structures of bisphosphonate drugs. The formation of intracellular metabolites of non-N-BPs in osteoclasts induce osteoclast apoptosis, while N-BPs, including alkyl-amino BPs and heterocyclic N-BPs inhibit FPPS, thereby preventing the synthesis of FPP and GPP, which are required for protein prenylation. N-BPs also can induce formation of an ATP analog (ApppI) as a consequence of inhibition of the mevalonate pathway. The IC50 data was obtained from reference [].
